Type: antibody
Organism: Homo sapiens

Targets:
[this antibody] down-regulates the activity of TNF by binding. PMID 33369527

Regulator: Golimumab (Simponi)
Identifier: DB06674